MNXR205863: reaction in the MetaNetX namespace

Reaction: PMF (MNXM01) [side 1] + Isosorbide 5-Mononitrate 2-Beta-D-Glucuronide (MNXM1560634) [side 1] = PMF (MNXM01) [side 2] + Isosorbide 5-Mononitrate 2-Beta-D-Glucuronide (MNXM1560634) [side 2]
Mass and charge balanced. Transport between compartments.
Compounds:
- PMF (MNXM01; mnx:PMF), H, charge 1, SMILES [H+]
- Isosorbide 5-Mononitrate 2-Beta-D-Glucuronide (MNXM1560634; vmhM:isosorbide_5mn_glc), C12H16NO12, charge -1, SMILES O=C([O-])C1O[C@@H](O[C@H]2CO[C@H]3[C@@H]2OC[C@H]3O[N+](=O)[O-])[C@@H](O)[C@@H](O)[C@@H]1O

The same reaction in each source database:
- VMH ISOSORBIDE_5MN_GLCt2: h [extracellular] + Isosorbide 5-Mononitrate 2-Beta-D-Glucuronide [extracellular] => h [cytosol] + Isosorbide 5-Mononitrate 2-Beta-D-Glucuronide [cytosol]
- VMH ISOSORBIDE_5MN_GLCt2pp: h [periplasm] + Isosorbide 5-Mononitrate 2-Beta-D-Glucuronide [periplasm] => h [cytosol] + Isosorbide 5-Mononitrate 2-Beta-D-Glucuronide [cytosol]
